Curated chemical-gene interactions, Comparative Toxicogenomics Database
Organism: Sus scrofa

Effects on cell and tissue processes:
- the compound results in increased DNA catabolic process, endonucleolytic, in Kidney, Cell Line (PMID 36932276)
- [the compound results in increased DNA catabolic process, endonucleolytic] which results in increased DNA repair, in Kidney, Cell Line (PMID 36932276)

Compound: potassium bromate (MeSH C019536)
